Pyruvate fermentation to lactate in Streptococcus pyogenes serotype M3 (strain SSI-1)

Class: Fermentation

Sub-pathway: (S)-lactate from pyruvate
Step 1 of 1: L-lactate dehydrogenase, gene ldh (SPs1008), UniProt P0DC19, EC 1.1.1.27
  (S)-lactate + NAD(+) = pyruvate + NADH + H(+) [RHEA:23444]
  Regulation: Allosterically activated by fructose 1,6-bisphosphate (FBP).
  Location: Cytoplasm
  Evidence for the pathway: by sequence model
